ubc4
Schizosaccharomyces pombe, Gene Ontology annotations (PomBase)

Regulator gene: SPBC119.02, ubiquitin-conjugating enzyme Ubc4

Targets (1):
- san1 (SPBC2A9.04c), RING finger protein: target of ubiquitin conjugating enzyme activity, mutant phenotype, during or as part of ubiquitin-dependent protein catabolic process, PMID 21324894
